# GEL multi-spanning membrane protein insertion complex
Organism: Homo sapiens
Complex Portal accession: CPX-5606
Also called: GET- and EMC-like complex; RAB5IF-OPTI complex

Mediates insertion of transmembrane regions of multi-spanning membrane proteins into the endoplasmic reticulum (ER) membrane. TMCO1 appears to form a luminel funnel into the central membrane cavity. Acts as part of an ER translocon that functions co-translationally with SEC61 channel-forming translocon complex (CPX-8073) during biogenesis of multi-pass membrane proteins, along with the PAT intramembrane chaperone complex (CPX-7020) and the BOS complex (CPX-8021/CPX-8022/CPX-8023).

Gene Ontology: multi-pass translocon complex (GO:0160064); multi-pass transmembrane protein insertion into ER membrane (GO:0160063); endoplasmic reticulum membrane (GO:0005789)

Components:
1. RAB5IF (GEL complex subunit OPTI, UniProt Q9BUV8)
2. TMCO1 (Calcium load-activated calcium channel, UniProt Q9UM00)

Disease: Cerebro-facio-thoracic dysplasia or Pascual-Castroviejo syndrome type 1 is a rare syndrome characterized by facial dysmorphism, intellectual deficit and costovertebral abnormalities. [ Orphanet : 1394 ]
Evidence: biological system reconstruction evidence based on inference from background scientific knowledge used in manual assertion (ECO:0005547)
References: PMID 36261522, PMID 32820719